Pathway figure: Post-transcriptional regulatory pathways associated with a response to MAP infection
Paper: RNA-sequencing studies suggest that microRNAs and alternative splicing of pre-mRNAs modulate immune and inflammatory responses in Holstein cattle infected with Mycobacterium avium subsp. paratuberculosis
. Gerard Badia-Bringué, et al. Front Immunol. 2025;16(NA). PMC12237680, F3
Candidate Homo sapiens genes, from OCR of the figure and alias matching: CYTH1, DNM1, TRAF3, IRF7, POLR3G, IL6, TNF, CLTA, EPS15L1, DNM2, CLEC12A, CD53, FCHO1, TARM1, SLC11A1, BMX, MYD88, TRAF6, ACTN1, C8G, TGFB1, C2, ASAH1, PSAP, IFI30, C4A

Caption: Post-transcriptional regulatory pathways associated with a response to MAP infection. (A) In the comparison of cows with focal lesions vs. control cows, bta-miRNA-2478 and AS in genes associated with endocytosis and antigen presentation and processing can interfere with NF-κβ and type-I IFN signaling, which would promote MAP survival. (B) In the comparison of cows with diffuse vs. no lesions, the differentially expressed miRNAs bta-miRNA-215 and bta-miRNA146a inhibit BMX and TRAF6, respectively. The inhibition of these genes causes an inhibition of the MAPK and NF-κβ pathways and a decrease in the production of proinflammatory cytokines. Subsequently, the AS of genes affecting CTLA-mediated endocytosis, platelet activation, and neutrophil degranulation contributes to granuloma formation and the pro-inflammatory response observed in MAP-infected cattle with diffuse lesions. (C) In the comparison of cows with diffuse vs. focal lesions, a decrease in bta-miRNA-214, bta-miRNA-23a, bta-miRNA-99a-5p, bta-miRNA-204, bta-miRNA-let7c, and bta-miRNA-let7e expression, which target different components of the MAPK pathway, causes an increase in pro-inflammatory cytokine expression. AS events affecting genes associated with endocytosis, the complement system, antigen presentation, the humoral immune response, and the lysosome contribute to an excessive stimulation of the pro-inflammatory response and disruption of the intestinal mucus layer, which results in the development of severe lesions in gut tissues (56, 70) (Created in Biorender.com)
